Reaction: Acetyl-CoA + Butirosin <-> Coenzyme A + N6'-Acetylbutirosin (SABIO-RK)

Enterococcus faecalis: Acyltransferases (EC 2.3.1).
  Acetyl-CoA + Butirosin => Coenzyme A + N6'-Acetylbutirosin; rate law Michaelis-Menten; recombinant; pH 7, 37 °C; Km(Butirosin) 6.09e-05 ± 1.9e-05 M, kcat/Km(Butirosin) 2100 M^-1 s^-1, kcat 0.13 ± 0.01 s^-1, concentration(Acetyl-CoA) 0.0003 M
  Acetyl-CoA + Butirosin => N6'-Acetylbutirosin + Coenzyme A; rate law Michaelis-Menten; recombinant; pH 7, 37 °C; kcat/Km(Butirosin) 35 M^-1 s^-1, Km(Butirosin) 0.000383 ± 4.7e-05 M, concentration(Acetyl-CoA) 0.0003 M, kcat 0.01 ± 0 s^-1
Enterococcus faecalis: Phosphotransferases with an alcohol group as acceptor (EC 2.7.1).
  Acetyl-CoA + Butirosin => N6'-Acetylbutirosin + Coenzyme A; rate law Michaelis-Menten; recombinant; pH 7, 37 °C; concentration(Acetyl-CoA) 0.0003 M, Km(Butirosin) 2.92e-05 ± 1.2e-05 M, kcat/Km(Butirosin) 64 M^-1 s^-1, kcat 0.002 ± 0 s^-1